# ADRB2-OXTR complex

Organism: Homo sapiens
Source: CORUM
Cell line: HEK293 cells
Purification: bioluminescence resonance energy transfer; coimmunoprecipitation; fluorescent resonance energy transfer
Reference: PMID 21963428

Subunits (2):
- ADRB2 (adrenoceptor beta 2): Beta-2 adrenergic receptor
- OXTR (oxytocin receptor): Oxytocin receptor

Functions: G protein-coupled receptor signaling pathway; ERK1 and ERK2 cascade; adrenergic receptor signaling pathway
Disease: The oxytocin receptor (OTR) and the beta2-adrenergic receptor (beta2AR) are key regulators of uterine contraction. These two receptors are targets of tocolytic agents used to inhibit pre-term labor (PMID: 21963428).
Drugs: OTR-mediated ERK1/2 activation was attenuated significantly when cells were pretreated with the beta2AR agonist isoproterenol (isoprenaline) or two antagonists, propranolol or timolol. In contrast, pretreatment of cells with a third beta2AR antagonist, atenolol resulted in an increase in OTR-mediated ERK1/2 activation. Similarly, beta2AR-mediated ERK1/2 activation was strongly attenuated by pretreatment with the OTR antagonists, atosiban and OTA. The OTR/beta2AR hetero-oligomers have distinct signalling profiles and pharmacology which differ from either OTR or beta2AR alone (PMID: 21963428).
